MNXR180849: triacylglycerol acylhydrolase (18:1(11Z)/18:1(11Z)/18:1(9Z))

Reaction: (9Z)-octadecenoate + 1,2-Diacyl-sn-glycerol (1,2-di-(11Z)-octadecenoyl, 18:1(11Z)/18:1(11Z)) = Triacylglycerol (18:1(11Z)/18:1(11Z)/18:1(9Z)) + H2O
Not balanced or not checked.
Compounds:
- (9Z)-octadecenoate (MNXM1364393; chebi:30823), C18H33O2, charge -1, SMILES CCCCCCCC/C=C\CCCCCCCC(=O)[O-]
- 1,2-Diacyl-sn-glycerol (1,2-di-(11Z)-octadecenoyl, 18:1(11Z)/18:1(11Z)) (MNXM145577; biggM:12dgr18111Z18111Z)
- Triacylglycerol (18:1(11Z)/18:1(11Z)/18:1(9Z)) (MNXM728165; seedM:cpd30584)
- H2O (WATER; mnx:WATER), H2O, charge 0, SMILES [H]O[H]

The same reaction in each source database:
- ModelSEED rxn35114 (triacylglycerol acylhydrolase (18:1(11Z)/18:1(11Z)/18:1(9Z)); R_TAGAH18111Z18111Z1819Z): H2O + Triacylglycerol (18:1(11Z)/18:1(11Z)/18:1(9Z)) = H+ + 1,2-Diacyl-sn-glycerol (1,2-di-(11Z)-octadecenoyl, 18:1(11Z)/18:1(11Z)) + octadecenoate (18:1(9Z))
